Radiation-induced Cell Death and Its Mechanisms
Radiation-induced Cell Death and Its Mechanisms. Yunfei Jiao, et al. Health Phys. 2022 Nov;123(5):376-386. PMC9512240, F4

Signaling pathways involved in radiation-induced pyroptosis and ferroptosis. Various pathways induce ferroptosis directly or indirectly by affecting the activity of glutathione peroxidase(GPXs). These pathways include system Xc-, P53, GPX4, transportation of voltage-dependent anion channels/VDACs, methionine sulfur transfer pathway, heme oxygenase 1/HO-1, and the internal iron source of transferrin.

Possible Homo sapiens genes, matched automatically to the figure's text: NLRP3, GPX4, SLC7A11, SLC3A2
